fatty acid CoA ligase FadD21
KEGG ortholog K12423
Symbol: fadD21

Functional classification
  Lipid biosynthesis proteins > Acyl-CoA synthetase > Unknown

Genes in model organisms
  Mycobacterium tuberculosis H37Rv: fadD21

Cross-references
  COG: COG0318
